Organism: Marinobacter nauticus (strain ATCC 700491 / DSM 11845 / VT8) (Marinobacter aquaeolei)

Sub-pathway: UMP from uracil
Step 1 of 1: Uracil phosphoribosyltransferase, gene upp (Maqu_1979), UniProt A1U241, EC 2.4.2.9
  UMP + diphosphate = 5-phospho-alpha-D-ribose 1-diphosphate + uracil [RHEA:13017]
  Cofactors: Mg(2+)
  Regulation: Allosterically activated by GTP.
  Evidence for the pathway: by sequence model

Pathway: UMP biosynthesis via salvage pathway (pyrimidine metabolism) in Marinobacter nauticus (strain ATCC 700491 / DSM 11845 / VT8) (Marinobacter aquaeolei).
